MNXR121424: reaction in the MetaNetX namespace

Reaction: a reduced two electron carrier (MNXM36) + N-Demethylnarwedine (MNXM7569) = Norgalanthamine (MNXM7596) + Acceptor (MNXM8975)
Not balanced or not checked.
Compounds:
- a reduced two electron carrier (MNXM36; metacycM:Donor-H2), H4*, charge 0, SMILES [H][*]([H])([H])[H]
- N-Demethylnarwedine (MNXM7569; chebi:80668), C16H17NO3, charge 0, SMILES COC1=C2O[C@H]3CC(=O)C=C[C@]34CCNCC(=C24)C=C1
- Norgalanthamine (MNXM7596; chebi:31919), C16H19NO3, charge 0, SMILES COC1=C2O[C@H]3C[C@@H](O)C=C[C@]34CCNCC(=C24)C=C1
- Acceptor (MNXM8975; keggC:C00028)

The same reaction in each source database:
- MetaCyc RXN-18124: N-demethylnarwedine + a reduced two electron carrier => N-demethylgalanthamine + an oxidized electron carrier
- ModelSEED rxn47048: N-Demethylnarwedine + Donor-H2 = Norgalanthamine + Acceptor
